Blood Glucose
Clarias batrachus, Comparative Toxicogenomics Database, MeSH D001786

Effects on cell and tissue processes:
- [Chlorpyrifos results in decreased glucose homeostasis] which results in increased abundance of Blood Glucose, in Plasma (PMID 27810534)
- [Monocrotophos results in decreased glucose homeostasis] which results in increased abundance of Blood Glucose, in Plasma (PMID 27810534)
